A biochemical reaction

Equation:
4-Hydroxyphenylacetaldehyde + NADP+ + H2O <=> 4-Hydroxyphenylacetate + NADPH + H+

Compounds:
- H2O (C00001, H2O)
- NADPH (C00005, C21H30N7O17P3)
- NADP+ (C00006, C21H29N7O17P3)
- H+ (C00080, H)
- 4-Hydroxyphenylacetate (C00642, C8H8O3)
- 4-Hydroxyphenylacetaldehyde (C03765, C8H8O2)

Substrate-product pairs:
- NADPH / NADP+ (RC00001)
- 4-Hydroxyphenylacetate / 4-Hydroxyphenylacetaldehyde (RC00080)

Pathways:
- Tyrosine metabolism (map00350)
- Metabolic pathways (map01100)

Name of this reaction: 4-hydroxyphenylacetaldehyde:NADP+ oxidoreductase
KEGG reaction R02697

Enzymes:
- aldehyde dehydrogenase [NAD(P)+] (EC 1.2.1.5)

Orthologs:
- aldehyde dehydrogenase (NAD(P)+) (ALDH3, K00129): human ALDH3A1, ALDH1A3, ALDH3B1, ALDH3B2

Comment:
- see R02695 (NADH)
